# yrrD to yrzQ operon

Organism: Bacillus subtilis 168
Source: SubtiWiki

Genes in order:
1. yrrD (BSU_27470): forespore-specific sporulation protein
2. yrzR (BSU_27469): unknown
3. yrzQ (BSU_27468): unknown

Sigma factor: sigG
